RECON1 (TOP) (SBML model, repository matthiaskoenig/sbmlutils) (part 1 of 4)

E.coli core DFBA model
Model version: 1
TOP model
Main comp DFBA model by combining fba, update and bounds model with additional kinetics in the top model.
Description
This is a metabolism model of Homo sapiens in SBML format.
The content of this model has been carefully created in a manual research effort. This file has been exported from the software COBRApy and further processed with the JSBML-based ModelPolisher application.
Copyright © 2016 The Regents of the University of California.
Redistribution and use of any part of this model from BiGG Models knowledge-base, with or without modification, are permitted provided that the following conditions are met:
Redistributions of this SBML file must retain the above copyright notice, this list of conditions and the following disclaimer.
Redistributions in a different form must reproduce the above copyright notice, this list of conditions and the following disclaimer in the documentation and/or other materials provided with the distribution.
For specific licensing terms about this particular model and regulations of commercial use, see this model in BiGG Models knowledge-base.
References When using content from BiGG Models knowledge-base in your research works, please cite
King ZA, Lu JS, Dräger A, Miller PC, Federowicz S, Lerman JA, Ebrahim A, Palsson BO, and Lewis NE. (2015). BiGG Models: A platform for integrating, standardizing, and sharing genome-scale models. Nucl Acids Res. doi:10.1093/nar/gkv1049

Compartments: blood (size 1)

Species
- 10-formyltetrahydrofolate-[Glu](5): symbol M_10fthf5glu_e; initial 1
- 10-formyltetrahydrofolate-[Glu](6): symbol M_10fthf6glu_e; initial 1
- 10-formyltetrahydrofolate-[Glu](7): symbol M_10fthf7glu_e; initial 1
- 10-Formyltetrahydrofolate: symbol M_10fthf_e; initial 1
- Fatty acid 11-cis-retinol: symbol M_11_cis_retfa_e; initial 1
- 13-cis-retinoyl glucuronide: symbol M_13_cis_retnglc_e; initial 1
- 1 acyl phosphoglycerol: symbol M_1glyc_hs_e; initial 1
- 1 Methylnicotinamide C7H9N2O: symbol M_1mncam_e; initial 1
- 24R,25-Dihyoxyvitamin D2: symbol M_2425dhvitd2_e; initial 1
- 24R,25-Dihydroxyvitamin D3: symbol M_2425dhvitd3_e; initial 1
- 2,4 dihydroxy nitrophenol: symbol M_24nph_e; initial 1
- 25-Hydroxyvitamin D2: symbol M_25hvitd2_e; initial 1
- 25-Hydroxyvitamin D3: symbol M_25hvitd3_e; initial 1
- 2 Hydroxybutyrate C4H7O3: symbol M_2hb_e; initial 1
- 2-Methylcitrate: symbol M_2mcit_e; initial 1
- 3,4-Dihydroxyphenylethyleneglycol: symbol M_34dhoxpeg_e; initial 1
- 3,4-Dihydroxy-L-phenylalanine: symbol M_34dhphe_e; initial 1
- 3',5'-Cyclic GMP: symbol M_35cgmp_e; initial 1
- D-3-Amino-isobutanoate: symbol M_3aib__D_e; initial 1
- L-3-Amino-isobutanoate: symbol M_3aib_e; initial 1
- 3-Methylimidazoleacetic acid: symbol M_3mlda_e; initial 1
- 4-Aminobutanoate: symbol M_4abut_e; initial 1
- 4hdebrisoquine c: symbol M_4hdebrisoquine_e; initial 1
- 4-Hydroxyphenylacetate: symbol M_4hphac_e; initial 1
- 4mtolbutamide c: symbol M_4mtolbutamide_e; initial 1
- 4-Nitrophenol: symbol M_4nph_e; initial 1
- 4-Nitrophenyl sulfate: symbol M_4nphsf_e; initial 1
- 4-Pyridoxate: symbol M_4pyrdx_e; initial 1
- 5alpha-Dihydrotestosterone: symbol M_5adtststerone_e; initial 1
- 5alpha-Dihydrotestosterone glucuronide: symbol M_5adtststeroneglc_e; initial 1
- 5alpha-Dihydrotestosterone sulfate: symbol M_5adtststerones_e; initial 1
- Pentaglutamyl folate (DHF): symbol M_5dhf_e; initial 1
- 5-Formyltetrahydrofolate: symbol M_5fthf_e; initial 1
- 5homeprazole c: symbol M_5homeprazole_e; initial 1
- 5-Hydroxy-L-tryptophan: symbol M_5htrp_e; initial 1
- 5-Methyltetrahydrofolate: symbol M_5mthf_e; initial 1
- Pentaglutamyl folate (THF): symbol M_5thf_e; initial 1
- Haxglutamyl folate (DHF): symbol M_6dhf_e; initial 1
- 6 beta hydroxy testosterone: symbol M_6htststerone_e; initial 1
- Hexaglutamyl folate  (THF): symbol M_6thf_e; initial 1
- Heptaglutamyl folate (DHF): symbol M_7dhf_e; initial 1
- Heptaglutamyl folate (THF): symbol M_7thf_e; initial 1
- Fatty acid 9-cis-retinol: symbol M_9_cis_retfa_e; initial 1
- Clupanodonic acid: symbol clpnd_e; initial 1
- L Cystine C6H12N2O4S2: symbol cysi__L_e; initial 1
- R total 2 position: symbol Rtotal2_e; initial 1
- R total 3 position: symbol Rtotal3_e; initial 1
- Rtotal c: symbol Rtotal_e; initial 1
- Tyr-194 of apo-glycogenin protein (primer for glycogen synthesis): symbol Tyr_ggn_e; initial 1
- L Arabinitol C5H12O5: symbol abt_e; initial 1
- Acetate: symbol ac_e; initial 1
- Acetoacetate: symbol acac_e; initial 1
- Acetaldehyde: symbol acald_e; initial 1
- Acetone: symbol acetone_e; initial 1
- Type IIIA glycolipid: symbol acgalfucgalacgalfuc12gal14acglcgalgluside_hs_e; initial 1
- Type IIIAb: symbol acgalfucgalacgalfucgalacglcgal14acglcgalgluside_hs_e; initial 1
- N-Acetyl-D-glucosamine: symbol acgam_e; initial 1
- Acetylcholine: symbol ach_e; initial 1
- Sialyl (1,3) sialyl (2,6) galactosylgloboside (homo sapiens): symbol acn13acngalgbside_hs_e; initial 1
- Sialyl (2,3) sialyl (2,6) galactosylgloboside (homo sapiens): symbol acn23acngalgbside_hs_e; initial 1
- 3',8'-LD1: symbol acnacngal14acglcgalgluside_hs_e; initial 1
- Disialyl galactosylgloboside (homo sapiens): symbol acnacngalgbside_hs_e; initial 1
- VI3NeuAc-nLc6Cer: symbol acngalacglcgal14acglcgalgluside_hs_e; initial 1
- Adenine: symbol ade_e; initial 1
- Adenosine: symbol adn_e; initial 1
- ADP C10H12N5O10P2: symbol adp_e; initial 1
- ADPribose 2'-phosphate: symbol adprbp_e; initial 1
- ADPribose C15H21N5O14P2: symbol adprib_e; initial 1
- Adrenic acid: symbol adrn_e; initial 1
- Adrenaline: symbol adrnl_e; initial 1
- Aflatoxin c: symbol aflatoxin_e; initial 1
- Etiocholan-3alpha-ol-17-one 3-glucuronide: symbol ahandrostanglc_e; initial 1
- 1-alkyl 2-lysoglycerol 3-phosphocholine: symbol ak2lgchol_hs_e; initial 1
- 2-Oxoglutarate: symbol akg_e; initial 1
- Beta-Alanine: symbol ala_B_e; initial 1
- D-Alanine: symbol ala__D_e; initial 1
- L-Alanine: symbol ala__L_e; initial 1
- Aldstrn c: symbol aldstrn_e; initial 1
- AMP C10H12N5O7P: symbol amp_e; initial 1
- Andrstrn c: symbol andrstrn_e; initial 1
- Androsterone glucuronide: symbol andrstrnglc_e; initial 1
- Antipyrene c: symbol antipyrene_e; initial 1
- Alpha-Pinene-oxide: symbol apnnox_e; initial 1
- (+)-alpha-Pinene: symbol appnn_e; initial 1
- 20alpha-Hydroxyprogesterone: symbol aprgstrn_e; initial 1
- Aquacob(III)alamin: symbol aqcobal_e; initial 1
- L-Arabinose: symbol arab__L_e; initial 1
- Arachidic acid: symbol arach_e; initial 1
- Arachidonic acid: symbol arachd_e; initial 1
- L-Arginine: symbol arg__L_e; initial 1
- L-Ascorbate: symbol ascb__L_e; initial 1
- L-Asparagine: symbol asn__L_e; initial 1
- D-Aspartate: symbol asp__D_e; initial 1
- L-Aspartate: symbol asp__L_e; initial 1
- ATP C10H12N5O13P3: symbol atp_e; initial 1
- Alpha-Tocopherol: symbol avite1_e; initial 1
- Alpha-Tocotrienol: symbol avite2_e; initial 1
- (R)-3-Hydroxybutanoate: symbol bhb_e; initial 1
- Bilirubin beta-diglucuronide: symbol bildglcur_e; initial 1
- Bilirubin monoglucuronide: symbol bilglcur_e; initial 1
- Bilirubin cytosol: symbol bilirub_e; initial 1
- Biocyt c: symbol biocyt_e; initial 1
- Biotin: symbol btn_e; initial 1
- Butyrate (n-C4:0): symbol but_e; initial 1
- Beta-Tocopherol: symbol bvite_e; initial 1
- Benzoate: symbol bz_e; initial 1
- Calcium: symbol ca2_e; initial 1
- CAMP C10H11N5O6P: symbol camp_e; initial 1
- Beta-Carotene: symbol caro_e; initial 1
- (-)-trans-carveol: symbol carveol_e; initial 1
- Calcitroic acid (D3): symbol cca_d3_e; initial 1
- Cys Gly C5H10N2O3S: symbol cgly_e; initial 1
- Choline C5H14NO: symbol chol_e; initial 1
- Cholate c: symbol cholate_e; initial 1
- Chsterol c: symbol chsterol_e; initial 1
- Chtn c: symbol chtn_e; initial 1
- Citrate: symbol cit_e; initial 1
- Chloride: symbol cl_e; initial 1
- CMP C9H12N3O8P: symbol cmp_e; initial 1
- CO2 CO2: symbol co2_e; initial 1
- Carbon monoxide: symbol co_e; initial 1
- Coumarin; 2H-1-Benzopyran-2-one: symbol coumarin_e; initial 1
- Creatine cytosol: symbol creat_e; initial 1
- Ceramide 1-phosphate: symbol crmp_hs_e; initial 1
- L-Carnitine: symbol crn_e; initial 1
- Cervonic acid, C22:6 n-3: symbol crvnc_e; initial 1
- Cytosine: symbol csn_e; initial 1
- Chondroitin sulfate A (GalNAc4S-GlcA) proteoglycan: symbol cspg_a_e; initial 1
- Chondroitin sulfate B / dermatan sulfate (IdoA2S-GalNAc4S) proteoglycan: symbol cspg_b_e; initial 1
- Chondroitin sulfate C (GalNAc6S-GlcA) proteoglycan: symbol cspg_c_e; initial 1
- Chondroitin sulfate D (GlcNAc6S-GlcA2S) proteoglycan: symbol cspg_d_e; initial 1
- Chondroitin sulfate E (GalNAc4,6diS-GlcA) proteoglycan: symbol cspg_e_e; initial 1
- Hydrogen cyanide: symbol cyan_e; initial 1
- L-Cysteine: symbol cys__L_e; initial 1
- Cytidine: symbol cytd_e; initial 1
- Deoxyadenosine: symbol dad_2_e; initial 1
- 5'-Deoxyadenosine: symbol dad_5_e; initial 1
- Diacylglycerol (homo sapiens): symbol dag_hs_e; initial 1
- Docosa-4,7,10,13,16-pentaenoic acid (n-6): symbol dcsptn1_e; initial 1
- Deoxycytidine: symbol dcyt_e; initial 1
- Debrisoquine c: symbol debrisoquine_e; initial 1
- Chenodeoxyglycocholate: symbol dgchol_e; initial 1
- Deoxyguanosine: symbol dgsn_e; initial 1
- Dehydroascorbate: symbol dhdascb_e; initial 1
- Dehydroepiandrosterone sulfate: symbol dheas_e; initial 1
- 7,8-Dihydrofolate: symbol dhf_e; initial 1
- Digalactosylceramidesulfate: symbol digalsgalside_hs_e; initial 1
- Deoxyinosine: symbol din_e; initial 1
- Dihomo-gamma-linolenic acid (n-6): symbol dlnlcg_e; initial 1
- Dmantipyrine c: symbol dmantipyrine_e; initial 1
- 2,6 dimethylheptanoyl carnitine: symbol dmhptcrn_e; initial 1
- Dopamine: symbol dopa_e; initial 1
- Dopamine 3-O-sulfate: symbol dopasf_e; initial 1
- Deoxyribose C5H10O4: symbol drib_e; initial 1
- Deoxyuridine: symbol duri_e; initial 1
- 8,9 epxoy aflatoxin B1: symbol eaflatoxin_e; initial 1
- Ebastine c: symbol ebastine_e; initial 1
- Hydroxylated ebastine: symbol ebastineoh_e; initial 1
- Eicosatetranoic acid: symbol eicostet_e; initial 1
- Elaidic acid: symbol elaid_e; initial 1
- 17beta-estradiol 3-glucosiduronic acid: symbol estradiolglc_e; initial 1
- 16-Glucuronide-estriol: symbol estriolglc_e; initial 1
- Estrone 3-glucosiduronic acid: symbol estroneglc_e; initial 1
- Estrone 3-sulfate: symbol estrones_e; initial 1
- Ethanol: symbol etoh_e; initial 1
- Fe2+ mitochondria: symbol fe2_e; initial 1
- Iron (Fe3+): symbol fe3_e; initial 1
- Folate: symbol fol_e; initial 1
- Formate: symbol for_e; initial 1
- D-Fructose: symbol fru_e; initial 1
- III3Fuc-nLc6Cer: symbol fuc13galacglcgal14acglcgalgluside_hs_e; initial 1
- Lea glycolipid: symbol fuc14galacglcgalgluside_hs_e; initial 1
- L-Fucose: symbol fuc__L_e; initial 1
- (Gal)2 (GalNAc)1 (Glc)1 (GlcNAc)1 (LFuc)2 (Cer)1: symbol fucacgalfucgalacglcgalgluside_hs_e; initial 1
- IV3-a-NeuAc,III3-a-Fuc-nLc4Cer: symbol fucacngal14acglcgalgluside_hs_e; initial 1
- IV3-a-Neu5Ac,III4-a-Fuc-Lc4Cer: symbol fucacngalacglcgalgluside_hs_e; initial 1
- Ley glycolipid: symbol fucfuc12gal14acglcgalgluside_hs_e; initial 1
- V3Fuc,III3Fuc-nLc6Cer: symbol fucfuc132galacglcgal14acglcgalgluside_hs_e; initial 1
- (Gal)4 (Glc)1 (GlcNAc)3 (LFuc)3 (Cer)1: symbol fucfucfucgalacglc13galacglcgal14acglcgalgluside_hs_e; initial 1
- (Gal)3 (Glc)1 (GlcNAc)2 (LFuc)3 (Cer)1: symbol fucfucfucgalacglcgal14acglcgalgluside_hs_e; initial 1
- Leb glycolipid: symbol fucfucgalacglcgalgluside_hs_e; initial 1
- Lacto-N-fucopentaosyl III ceramide: symbol fucgal14acglcgalgluside_hs_e; initial 1
- (Gal)3 (Glc)1 (GlcNAc)1 (LFuc)2 (Cer)1: symbol fucgalfucgalacglcgalgluside_hs_e; initial 1
- Fucosyl galactosylgloboside (homo sapiens): symbol fucgalgbside_hs_e; initial 1
- D-Galactose: symbol gal_e; initial 1
- Gal-GlcNAc-Gal globoside (homo sapiens): symbol galacglcgalgbside_hs_e; initial 1
- (Gal)3 (Glc)1 (GlcNAc)1 (LFuc)1 (Cer)1: symbol galfuc12gal14acglcgalgluside_hs_e; initial 1
- (Gal)4 (Glc)1 (GlcNAc)2 (LFuc)1 (Cer)1: symbol galfucgalacglcgal14acglcgalgluside_hs_e; initial 1
- (Gal)6 (Glc)1 (GlcNAc)3 (LFuc)2 (Cer)1: symbol galgalfucfucgalacglcgalacglcgal14acglcgalgluside_hs_e; initial 1
- Gal-Gal-Gal-Gal-Gal-Glc-Cer (homo sapiens): symbol galgalgalthcrm_hs_e; initial 1
- D-Glucosamine: symbol gam_e; initial 1
- Globoside (homo sapiens): symbol gbside_hs_e; initial 1
- Glycocholate: symbol gchola_e; initial 1
- GD1beta (homo sapiens): symbol gd1b2_hs_e; initial 1
- GD1c (homo sapiens): symbol gd1c_hs_e; initial 1
- Glycochenodeoxycholate: symbol gdchola_e; initial 1
- GDP C10H12N5O11P2: symbol gdp_e; initial 1
- D-Glucose: symbol glc__D_e; initial 1
- L-Glutamine: symbol gln__L_e; initial 1
- L-Glutamate: symbol glu__L_e; initial 1
- 5 L Glutamyl L alanine C8H13N2O5: symbol gluala_e; initial 1
- Glycine: symbol gly_e; initial 1
- Glycine betaine: symbol glyb_e; initial 1
- Glycerol: symbol glyc_e; initial 1
- (S)-Glycerate: symbol glyc__S_e; initial 1
- Glycogen, structure 2 (glycogenin-1,6-{7[1,4-Glc], 4[1,4-Glc]}): symbol glygn2_e; initial 1
- Glycogen, structure 4 (glycogenin-1,6-{2[1,4-Glc], [1,4-Glc]}): symbol glygn4_e; initial 1
- Glycogen, structure 5 (glycogenin-2[1,4-Glc]): symbol glygn5_e; initial 1
- GMP C10H12N5O8P: symbol gmp_e; initial 1
- GP1c (homo sapiens): symbol gp1c_hs_e; initial 1
- GP1c alpha  (homo sapiens): symbol gp1calpha_hs_e; initial 1
- GQ1b (homo sapiens): symbol gq1b_hs_e; initial 1
- GQ1balpha (homo sapiens): symbol gq1balpha_hs_e; initial 1
- Guanosine: symbol gsn_e; initial 1
- GT1a (homo sapiens): symbol gt1a_hs_e; initial 1
- Oxidized glutathione: symbol gthox_e; initial 1
- Reduced glutathione: symbol gthrd_e; initial 1
- GTP C10H12N5O14P3: symbol gtp_e; initial 1
- Guanine: symbol gua_e; initial 1
- Hydrogen peroxide: symbol h2o2_e; initial 1
- H2O H2O: symbol h2o_e; initial 1
- H+: symbol h_e; initial 1
- Hyaluronan: symbol ha_e; initial 1
- Hyaluronan biosynthesis, precursor 1: symbol ha_pre1_e; initial 1
- Bicarbonate: symbol hco3_e; initial 1
- Umbelliferone; 7-Hydroxy-2H-1-Benzopyran-2-one: symbol hcoumarin_e; initial 1
- Hexadecanoate (n-C16:0): symbol hdca_e; initial 1
- Hexadecenoate (n-C16:1): symbol hdcea_e; initial 1
- 4,17 dihydroxy estradiol: symbol hestratriol_e; initial 1
- Hexacosanoate  n C260  C26H51O2: symbol hexc_e; initial 1
- L-Histidine: symbol his__L_e; initial 1
- Histamine extracellular: symbol hista_e; initial 1
- L-Homoserine: symbol hom__L_e; initial 1
- Heptadecanoate  C170  C17H33O2: symbol hpdca_e; initial 1
- Heparan sulfate proteoglycan: symbol hspg_e; initial 1
- Hydroxylated taxol: symbol htaxol_e; initial 1
- Hypoxanthine: symbol hxan_e; initial 1
- I c: symbol i_e; initial 1
- IDP C10H11N4O11P2: symbol idp_e; initial 1
- L-Isoleucine: symbol ile__L_e; initial 1
- IMP C10H11N4O8P: symbol imp_e; initial 1
- Myo-Inositol: symbol inost_e; initial 1
- Inosine: symbol ins_e; initial 1
- Potassium: symbol k_e; initial 1
- Keratan sulfate I: symbol ksi_e; initial 1
- Keratan sulfate I, degradation product 1: symbol ksi_deg1_e; initial 1
- Keratan sulfate II (core 2-linked): symbol ksii_core2_e; initial 1
- Keratan sulfate II (core 4-linked): symbol ksii_core4_e; initial 1
- D-Lactate: symbol lac__D_e; initial 1
- L-Lactate: symbol lac__L_e; initial 1
- Lactose C12H22O11: symbol lcts_e; initial 1
- L-Leucine: symbol leu__L_e; initial 1
- Leukotriene C4 ER: symbol leuktrC4_e; initial 1
- Lignoceric acid: symbol lgnc_e; initial 1
- Limnen c: symbol limnen_e; initial 1
- Lipoate: symbol lipoate_e; initial 1
- Linoelaidic acid (all trans C18:2): symbol lneldc_e; initial 1
- Linoleic acid (all cis C18:2) n-6: symbol lnlc_e; initial 1
- Alpha-Linolenic acid, C18:3, n-3: symbol lnlnca_e; initial 1
- Gamma-linolenic acid: symbol lnlncg_e; initial 1
- Lysophosphatidylcholine (homo sapiens): symbol lpchol_hs_e; initial 1
- L-Lysine: symbol lys__L_e; initial 1
- Monoacylglycerol 2 (homo sapiens): symbol mag_hs_e; initial 1
- Maltose C12H22O11: symbol malt_e; initial 1
- Maltotriose C18H32O16: symbol malttr_e; initial 1
- D-Mannose: symbol man_e; initial 1
- Methanol: symbol meoh_e; initial 1
- Metanephrine: symbol mepi_e; initial 1
- 3-mercaptolactate-cysteine disulfide: symbol mercplaccys_e; initial 1
- L-Methionine: symbol met__L_e; initial 1
- Methylglyoxal: symbol mthgxl_e; initial 1
- N-Acetyl-beta-D-glucosaminyl-1,2-alpha-D-mannosyl-1,3-(N-acetyl-beta-D-glucosaminyl-1,2-alpha-D-mannosyl-1,6)-(N-acetyl-beta-D-glucosaminyl-1,4)-beta-D-mannosyl-1,4-N-acetyl-beta-D-glucosaminyl-R: symbol n2m2nmasn_e; initial 1
- Sodium: symbol na1_e; initial 1
- Nicotinate: symbol nac_e; initial 1
- Nicotinamide adenine dinucleotide: symbol nad_e; initial 1
- Nicotinamide adenine dinucleotide phosphate: symbol nadp_e; initial 1
- Nicotinamide: symbol ncam_e; initial 1
- Ammonium: symbol nh4_e; initial 1
- Nifedipine c: symbol nifedipine_e; initial 1
- Nitric oxide: symbol no_e; initial 1
- Naphthalene: symbol npthl_e; initial 1
- Norepinephrine: symbol nrpphr_e; initial 1
- Sulfate derivative of norepinephrine: symbol nrpphrsf_e; initial 1
- Nervonic acid: symbol nrvnc_e; initial 1
- O2 O2: symbol o2_e; initial 1
- Superoxide anion: symbol o2s_e; initial 1
- 9-O-Acetylated GD3 (homo sapiens): symbol oagd3_hs_e; initial 1
- 9-O-Acetylated GT3 (homo sapiens): symbol oagt3_hs_e; initial 1
- Octadecanoate (n-C18:0): symbol ocdca_e; initial 1
- Octadecenoate (n-C18:1): symbol ocdcea_e; initial 1
- Octanoate (n-C8:0): symbol octa_e; initial 1
- Hydroxide ion HO: symbol oh1_e; initial 1
- Omeprazole c: symbol omeprazole_e; initial 1
- Naphthalene epoxide: symbol onpthl_e; initial 1
- Ornithine: symbol orn_e; initial 1
- Oxalate: symbol oxa_e; initial 1
- 1-alkyl 2-acteylglycerol 3-phosphocholine (homo sapiens): symbol paf_hs_e; initial 1
- Phosphatidylcholine (homo sapiens): symbol pchol_hs_e; initial 1
- Phosphatidylethanolamine (homo sapiens): symbol pe_hs_e; initial 1
- Peptidyl-L-lysine: symbol peplys_e; initial 1
- Perillyl alcohol: symbol perillyl_e; initial 1
- Phosphatidylglycerol (homo sapiens): symbol pglyc_hs_e; initial 1
- L-Phenylalanine: symbol phe__L_e; initial 1
- Alpha-N-Phenylacetyl-L-glutamine: symbol pheacgln_e; initial 1
- Protoheme C34H30FeN4O4: symbol pheme_e; initial 1
- Phylloquinone: symbol phllqne_e; initial 1
- Phytanic acid: symbol phyt_e; initial 1
- Phosphate: symbol pi_e; initial 1
- (R)-Pantothenate: symbol pnto__R_e; initial 1
- Propionate (n-C3:0): symbol ppa_e; initial 1
- D-Proline: symbol pro__D_e; initial 1
- L-Proline: symbol pro__L_e; initial 1
- Prostaglandin D2: symbol prostgd2_e; initial 1
- Prostaglandin E1: symbol prostge1_e; initial 1
- Prostaglandin E2: symbol prostge2_e; initial 1
- Prostaglandin F2alpha: symbol prostgf2_e; initial 1
- Phosphatidylserine (homo sapiens): symbol ps_hs_e; initial 1
- Pentadecanoate  C150  C15H29O2: symbol ptdca_e; initial 1
- Pyridoxamine: symbol pydam_e; initial 1
- Pyridoxal: symbol pydx_e; initial 1
- Pyridoxine: symbol pydxn_e; initial 1
- Pyruvate: symbol pyr_e; initial 1
- Ribitol: symbol rbt_e; initial 1
- Fatty acid retinol: symbol retfa_e; initial 1
- 9-cis-retinol: symbol retinol_9_cis_e; initial 1
- All-trans-Retinol: symbol retinol_e; initial 1
- 11-cis-Retinol: symbol retinol_cis_11_e; initial 1
- Retinoate: symbol retn_e; initial 1
- Retinoyl glucuronide: symbol retnglc_e; initial 1
- All-trans-Retinyl palmitate: symbol retpalm_e; initial 1
- D-Ribose: symbol rib__D_e; initial 1
- Riboflavin C17H20N4O6: symbol ribflv_e; initial 1
- PA6: symbol s2l2fn2m2masn_e; initial 1
- De-Fuc form of PA6: symbol s2l2n2m2masn_e; initial 1
- Sarcosine C3H7NO2: symbol sarcs_e; initial 1
- Selenate: symbol sel_e; initial 1
- D-Serine: symbol ser__D_e; initial 1
- L-Serine: symbol ser__L_e; initial 1
- Sl  L c: symbol sl__L_e; initial 1
- Sulfate: symbol so4_e; initial 1
- Sphingosylphosphorylcholine (homo sapiens): symbol spc_hs_e; initial 1
- Sphinganine 1 phosphate C18H39NO5P: symbol sph1p_e; initial 1
- Sphingosine 1-phosphate: symbol sphs1p_e; initial 1
- Serotonin: symbol srtn_e; initial 1
- Starch, structure 1 (1,6-{7[1,4-Glc], 4[1,4-Glc]}): symbol strch1_e; initial 1
- Starch, structure 2 (1,6-{2[1,4-Glc], [1,4-Glc]}): symbol strch2_e; initial 1
- Stearidonic acid C18:4, n-3: symbol strdnc_e; initial 1
- Succinate: symbol succ_e; initial 1
- Sucrose C12H22O11: symbol sucr_e; initial 1
- Triacylglycerol (homo sapiens): symbol tag_hs_e; initial 1
- D-Tagatose: symbol tag__D_e; initial 1
- Taurine C2H7NO3S: symbol taur_e; initial 1
- Paclitaxel: symbol taxol_e; initial 1
- Taurocholic acid C26H45NO7S: symbol tchola_e; initial 1
- Thiocyanate: symbol tcynt_e; initial 1
- Taurochenodeoxycholate: symbol tdchola_e; initial 1
- Tetracosahexaenoic acid, n-3: symbol tethex3_e; initial 1
- Tetracosapentaenoic acid, n-3: symbol tetpent3_e; initial 1
- Tetracosapentaenoic acid, n-6: symbol tetpent6_e; initial 1
- Tetracosatetraenoic acid n-6: symbol tettet6_e; initial 1
- 5,6,7,8-Tetrahydrofolate: symbol thf_e; initial 1
- Thiamin: symbol thm_e; initial 1
- Thiamin monophosphate: symbol thmmp_e; initial 1
- Thiamin triphosphate C12H16N4O10P3S: symbol thmtp_e; initial 1
- L-Threonine: symbol thr__L_e; initial 1
- Thymine C5H6N2O2: symbol thym_e; initial 1
- Thymidine C10H14N2O5: symbol thymd_e; initial 1
- L-Thyroxine: symbol thyox__L_e; initial 1
- Timnodonic acid C20:5, n-3: symbol tmndnc_e; initial 1
- Tolbutamide c: symbol tolbutamide_e; initial 1
- Trehalose: symbol tre_e; initial 1
- Triiodothyronine: symbol triodthy_e; initial 1
- Triiodothyronine sulfate: symbol triodthysuf_e; initial 1
- L-Tryptophan: symbol trp__L_e; initial 1
- Testosterone 3-glucosiduronic acid: symbol tststeroneglc_e; initial 1
- Tststerones c: symbol tststerones_e; initial 1
- Thiosulfate: symbol tsul_e; initial 1
- Tetradecanoate (n-C14:0): symbol ttdca_e; initial 1
- Thromboxane A2: symbol txa2_e; initial 1
- Tyramine O-sulfate: symbol tymsf_e; initial 1
- L-Tyrosine: symbol tyr__L_e; initial 1
- UDP C9H11N2O12P2: symbol udp_e; initial 1
- UMP C9H11N2O9P: symbol ump_e; initial 1
- Uracil: symbol ura_e; initial 1
- Urate C5H4N4O3: symbol urate_e; initial 1
- Urea CH4N2O: symbol urea_e; initial 1
- Uridine: symbol uri_e; initial 1
- UTP C9H11N2O15P3: symbol utp_e; initial 1
- Vaccenic acid: symbol vacc_e; initial 1
- L-Valine: symbol val__L_e; initial 1
- Vitamin D2; ergocalciferol: symbol vitd2_e; initial 1
- Calciol; (+)-Vitamin D3: symbol vitd3_e; initial 1
- Omega hydroxy dodecanoate (n-C12:0): symbol whddca_e; initial 1
- Omega hydroxy hexadecanoate (n-C16:0): symbol whhdca_e; initial 1
- W hydroxy testosterone; 19-Hydroxytestosterone: symbol whtststerone_e; initial 1
- Omega hydroxy tetradecanoate (n-C14:0): symbol whttdca_e; initial 1
- Cholesterol ester (from FULLR2): symbol xolest2_hs_e; initial 1
- Cholesterol ester: symbol xolest_hs_e; initial 1
- 7-alpha,24(S)-Dihydroxycholesterol: symbol xoltri24_e; initial 1
- 7-alpha,25-Dihydroxycholesterol: symbol xoltri25_e; initial 1
- 7-alpha,27-Dihydroxycholesterol: symbol xoltri27_e; initial 1
- D-Xylose: symbol xyl__D_e; initial 1
- Xylitol C5H12O5: symbol xylt_e; initial 1
- Gamma-Tocopherol: symbol gtocophe_e; initial 1
- dummy_S: initial 0

Reactions
1. EX_M_10fthf5glu_e: (nothing) => dummy_S
   rate = 0
2. EX_M_10fthf6glu_e: (nothing) => dummy_S
   rate = 0
3. EX_M_10fthf7glu_e: (nothing) => dummy_S
   rate = 0
4. EX_M_10fthf_e: (nothing) => dummy_S
   rate = 0
5. EX_M_11_cis_retfa_e: (nothing) => dummy_S
   rate = 0
6. EX_M_13_cis_retnglc_e: (nothing) => dummy_S
   rate = 0
7. EX_M_1glyc_hs_e: (nothing) => dummy_S
   rate = 0
8. EX_M_1mncam_e: (nothing) => dummy_S
   rate = 0
9. EX_M_2425dhvitd2_e: (nothing) => dummy_S
   rate = 0
10. EX_M_2425dhvitd3_e: (nothing) => dummy_S
   rate = 0
11. EX_M_24nph_e: (nothing) => dummy_S
   rate = 0
12. EX_M_25hvitd2_e: (nothing) => dummy_S
   rate = 0
13. EX_M_25hvitd3_e: (nothing) => dummy_S
   rate = 0
14. EX_M_2hb_e: (nothing) => dummy_S
   rate = 0
15. EX_M_2mcit_e: (nothing) => dummy_S
   rate = 0
16. EX_M_34dhoxpeg_e: (nothing) => dummy_S
   rate = 0
17. EX_M_34dhphe_e: (nothing) => dummy_S
   rate = 0
18. EX_M_35cgmp_e: (nothing) => dummy_S
   rate = 0
19. EX_M_3aib__D_e: (nothing) => dummy_S
   rate = 0
20. EX_M_3aib_e: (nothing) => dummy_S
   rate = 0
21. EX_M_3mlda_e: (nothing) => dummy_S
   rate = 0
22. EX_M_4abut_e: (nothing) => dummy_S
   rate = 0
23. EX_M_4hdebrisoquine_e: (nothing) => dummy_S
   rate = 0
24. EX_M_4hphac_e: (nothing) => dummy_S
   rate = 0
25. EX_M_4mtolbutamide_e: (nothing) => dummy_S
   rate = 0
26. EX_M_4nph_e: (nothing) => dummy_S
   rate = 0
27. EX_M_4nphsf_e: (nothing) => dummy_S
   rate = 0
28. EX_M_4pyrdx_e: (nothing) => dummy_S
   rate = 0
29. EX_M_5adtststerone_e: (nothing) => dummy_S
   rate = 0
30. EX_M_5adtststeroneglc_e: (nothing) => dummy_S
   rate = 0
31. EX_M_5adtststerones_e: (nothing) => dummy_S
   rate = 0
32. EX_M_5dhf_e: (nothing) => dummy_S
   rate = 0
33. EX_M_5fthf_e: (nothing) => dummy_S
   rate = 0
34. EX_M_5homeprazole_e: (nothing) => dummy_S
   rate = 0
35. EX_M_5htrp_e: (nothing) => dummy_S
   rate = 0
36. EX_M_5mthf_e: (nothing) => dummy_S
   rate = 0
37. EX_M_5thf_e: (nothing) => dummy_S
   rate = 0
38. EX_M_6dhf_e: (nothing) => dummy_S
   rate = 0
39. EX_M_6htststerone_e: (nothing) => dummy_S
   rate = 0
40. EX_M_6thf_e: (nothing) => dummy_S
   rate = 0
41. EX_M_7dhf_e: (nothing) => dummy_S
   rate = 0
42. EX_M_7thf_e: (nothing) => dummy_S
   rate = 0
43. EX_M_9_cis_retfa_e: (nothing) => dummy_S
   rate = 0
44. EX_clpnd_e: (nothing) => dummy_S
   rate = 0
45. EX_cysi__L_e: (nothing) => dummy_S
   rate = 0
46. EX_Rtotal2_e: (nothing) => dummy_S
   rate = 0
47. EX_Rtotal3_e: (nothing) => dummy_S
   rate = 0
48. EX_Rtotal_e: (nothing) => dummy_S
   rate = 0
49. EX_Tyr_ggn_e: (nothing) => dummy_S
   rate = 0
50. EX_abt_e: (nothing) => dummy_S
   rate = 0
51. EX_ac_e: (nothing) => dummy_S
   rate = 0
52. EX_acac_e: (nothing) => dummy_S
   rate = 0
53. EX_acald_e: (nothing) => dummy_S
   rate = 0
54. EX_acetone_e: (nothing) => dummy_S
   rate = 0
55. EX_acgalfucgalacgalfuc12gal14acglcgalgluside_hs_e: (nothing) => dummy_S
   rate = 0
56. EX_acgalfucgalacgalfucgalacglcgal14acglcgalgluside_hs_e: (nothing) => dummy_S
   rate = 0
57. EX_acgam_e: (nothing) => dummy_S
   rate = 0
58. EX_ach_e: (nothing) => dummy_S
   rate = 0